Organism: Rhizobium rhizogenes (strain K84 / ATCC BAA-868) (Agrobacterium radiobacter)

Sub-pathway: O-acetyl-L-homoserine from L-homoserine
Step 1 of 1: Homoserine O-acetyltransferase, gene metAA (Arad_4643), UniProt B9JDI5, EC 2.3.1.31
  L-homoserine + acetyl-CoA = O-acetyl-L-homoserine + CoA [RHEA:13701]
  Location: Cytoplasm
  Evidence for the pathway: by sequence model

Pathway: L-methionine biosynthesis via de novo pathway (amino-acid biosynthesis) in Rhizobium rhizogenes (strain K84 / ATCC BAA-868) (Agrobacterium radiobacter).
